pre-mRNA-splicing factor SPF27
KEGG ortholog K12861
Symbol: BCAS2

Pathways
- Spliceosome (map03040)

Functional classification
- KEGG Orthology (KO) > Brite Hierarchies > Protein families: genetic information processing > Spliceosome
- KEGG Orthology (KO) > Brite Hierarchies > Protein families: genetic information processing > DNA repair and recombination proteins
- Spliceosome > Complex B > Other components > Prp19 complex
- Spliceosome > Complex C > Other components > Prp19-CDC5 complex
- DNA repair and recombination proteins > Eukaryotic type > Other factors with a suspected DNA repair function > PSO4 complex

Genes in model organisms
- Homo sapiens (human): BCAS2
- Mus musculus (house mouse): Bcas2
- Drosophila melanogaster (fruit fly): BCAS2
- Caenorhabditis elegans (nematode): bcas-2
- Arabidopsis thaliana (thale cress): MOS4
- Rattus norvegicus (rat): Bcas2
- Danio rerio (zebrafish): bcas2
- Schizosaccharomyces pombe (fission yeast): cwf7
- Oryza sativa japonica (Japanese rice): 9272163

References
- Grote M et al. Molecular architecture of the human Prp19/CDC5L complex. Mol Cell Biol 30:2105-19 (2010) doi:10.1128/MCB.01505-09
- Palma K et al. Regulation of plant innate immunity by three proteins in a complex conserved across the plant and animal kingdoms. Genes Dev 21:1484-93 (2007) doi:10.1101/gad.1559607
